MAP3K4
Organism: Homo sapiens
Modification: phosphorylation
Protein name: Mitogen-activated protein kinase kinase kinase 4

Substrates and sites (the sources may list a subunit or partner of the modifying enzyme):
MAP3K4: Thr1494 [PhosphoSite, RLIMS-P, SIGNOR; PMID 17242196]
MAPK10: Thr221 [KEA; PMID 18083107]; Tyr223 [KEA; PMID 18691976]
MAPK8: Thr183 [KEA; PMID 12758252]; Tyr185 [KEA; PMID 12758252]
MAPK9: Thr183 [KEA; PMID 11062067]; Tyr185 [KEA; PMID 11062067]